MNXR177167: RXN-8304.c

Reaction: 1-18:2-2-16:1-monogalactosyldiacylglycerol (MNXM6593) = 1-(9Z,12Z-octadecadienoyl)-2-hexadecanoyl-3-beta-D-galactosyl-sn-glycerol (MNXM7974)
Not balanced or not checked.
EC numbers: 1.14.99.-

The same reaction in each source database:
- ModelSEED rxn24781 (RXN-8304.c): 1-(9Z,12Z-octadecadienoyl)-2-hexadecanoyl-3-O-beta-D-galactosyl-sn-glycerol = 2 H+ + 1-(9Z,12Z-octadecadienoyl)-2-(7Z-hexadecenoyl)-3-O-beta-D-galactosyl-sn-glycerol
- ModelSEED rxn24782 (RXN-8304.d): 1-(9Z,12Z-octadecadienoyl)-2-hexadecanoyl-3-O-beta-D-galactosyl-sn-glycerol = 2 H+ + 1-(9Z,12Z-octadecadienoyl)-2-(7Z-hexadecenoyl)-3-O-beta-D-galactosyl-sn-glycerol
